Pathway figure: Metabolic effects of nicotinamide
Paper: Nicotinamide benefits both mothers and pups in two contrasting mouse models of preeclampsia. Feng Li, et al. Proc Natl Acad Sci U S A. 2016 Nov 22;113(47):13450-13455. PMC5127378, F5

Caption: Metabolic effects of nicotinamide. Levels of metabolites in glycolysis, TCA cycle, pentose phosphate pathway, purine metabolism, and glutathione metabolism of fetal brain from 18.5 dpc dams described in . Vertical axis shows values relative to controls. Acetyl CoA, GSH, and GSSG were measured by LC-MS/MS (, ). The other metabolites were measured by GC-MS/MS (). The red boxes outline metabolites that have concentrations significantly different between the Flt1(1-3) and Flt1(1-3) +Nam fetal brains. Nam corrects the deleterious metabolic effects of maternal Flt1(1-3) by increasing NAD pools which enhances both glycolysis and TCA cycling. Control (n = 9), Nam (n = 8), Flt1(1-3) (n = 8), and Flt1(1-3) +Nam (n = 8). Data are mean ± SE. *P < 0.05 with Tukey–Kramer’s test. G6P, glucose 6-phosphate; F6P, fructose 6-phosphate; GA3P, glyceraldehyde 3-phosphate; 2-PG, 2-phosphoglyceric acid; PEP, phosphoenolpyruvate; Ru5P, ribulose 5-phosphate; R5P, ribose 5-phosphate; PRPP, phosphoribosyl pyrophosphate; IMP, inosine monophosphate; AMP, adenosine monophosphate; GMP, guanosine monophosphate.
